Organism: Enterobacteriales
Source: RegPrecise 3
Regulator type: Transcription factor
Regulation mode: activator (repressor)
Genomes: Salmonella typhimurium LT2 (50 genes); Yersinia pestis KIM (37 genes); Erwinia carotovora subsp. atroseptica SCRI1043 (33 genes); Photorhabdus luminescens subsp. laumondii TTO1 (27 genes); Klebsiella pneumoniae subsp. pneumoniae MGH 78578 (51 genes); Citrobacter koseri ATCC BAA-895 (49 genes); Serratia proteamaculans 568 (41 genes); Enterobacter sp. 638 (55 genes); Edwardsiella tarda EIB202 (34 genes); Escherichia coli str. K-12 substr. MG1655 (54 genes); Proteus mirabilis HI4320 (29 genes); Erwinia amylovora ATCC 49946 (30 genes)
Most common sites: ATTGACACGATTCCGC, GCTGAAGCGTTTCAGT, CCTGAATCAATTCAGC, GTTGAACCGATTAAGC, GCTGAATCGTTAAGGT, GCTGAAGCGAGACACC

Regulated gene orthologs, most conserved first:
- adhE (Alcohol dehydrogenase (EC 1.1.1.1); Acetaldehyde dehydrogenase (EC 1.2.1.10)): 12 of 12 genomes (STM1749, y2023, ECA2326, plu2496, KPN_02199, CKO_01318, Spro_2704, Ent638_2304, ETAE_1508, b1241, PMI1486, EAM_1900)
- fruK (1-phosphofructokinase (EC 2.7.1.56)): 12 of 12 genomes (STM2205, y2886, ECA2728, plu2858, KPN_02599, CKO_00614, Spro_3229, Ent638_2762, ETAE_2302, b2168, PMI2157, EAM_2222)
- pfkA (6-phosphofructokinase (EC 2.7.1.11)): 12 of 12 genomes (STM4062, y0059, ECA4307, plu4774, KPN_04223, CKO_03085, Spro_4807, Ent638_4056, ETAE_3450, b3916, PMI3203, EAM_0103)
- pykF (Pyruvate kinase (EC 2.7.1.40)): 12 of 12 genomes (STM1378, y1944, ECA1867, plu2613, KPN_02133, CKO_01709, Spro_2187, Ent638_1768, ETAE_1850, b1676, PMI1405, EAM_1657)
- ppsA (Phosphoenolpyruvate synthase (EC 2.7.9.2)): 12 of 12 genomes (STM1349, y1930, ECA1853, plu2628, KPN_02160, CKO_01725, Spro_2174, Ent638_1745, ETAE_1789, b1702, PMI1421, EAM_1646)
- epd (D-erythrose-4-phosphate dehydrogenase (EC 1.2.1.72)): 12 of 12 genomes (STM3070, y3309, ECA3913, plu0955, KPN_03356, CKO_04297, Spro_3946, Ent638_3340, ETAE_2958, b2927, PMI0241, EAM_2813)
- pgk (Phosphoglycerate kinase (EC 2.7.2.3)): 12 of 12 genomes (STM3069, y3308, ECA3912, plu0956, KPN_03355, CKO_04296, Spro_3945, Ent638_3339, ETAE_2957, b2926, PMI0242, EAM_2812)
- nuoA (NADH dehydrogenase I chain A): 12 of 12 genomes (STM2328, y1630, ECA3028, plu3089, KPN_02678, CKO_00508, Spro_3308, Ent638_2832, ETAE_2385, b2288, PMI1762, EAM_2292)
- nuoB (NADH dehydrogenase I chain B): 12 of 12 genomes (STM2327, y1631, ECA3027, plu3088, KPN_02677, CKO_00509, Spro_3307, Ent638_2831, ETAE_2384, b2287, PMI1761, EAM_2291)
- nuoD (NADH dehydrogenase I chain C,D): 12 of 12 genomes (STM2326, y1632, ECA3026, plu3087, KPN_02676, CKO_00510, Spro_3306, Ent638_2830, ETAE_2383, b2286, PMI1760, EAM_2290)
- nuoE (NADH dehydrogenase I chain E): 12 of 12 genomes (STM2325, y1633, ECA3025, plu3086, KPN_02675, CKO_00511, Spro_3305, Ent638_2829, ETAE_2382, b2285, PMI1759, EAM_2289)
- nuoF (NADH dehydrogenase I chain F): 12 of 12 genomes (STM2324, y1634, ECA3024, plu3085, KPN_02674, CKO_00512, Spro_3304, Ent638_2828, ETAE_2381, b2284, PMI1758, EAM_2288)
- nuoG (NADH dehydrogenase I chain G): 12 of 12 genomes (STM2323.S, y1635, ECA3023, plu3084, KPN_02673, CKO_00513, Spro_3303, Ent638_2827, ETAE_2380, b2283, PMI1757, EAM_2287)
- nuoH (NADH dehydrogenase I chain H): 12 of 12 genomes (STM2322, y1636, ECA3022, plu3083, KPN_02672, CKO_00514, Spro_3302, Ent638_2826, ETAE_2379, b2282, PMI1756, EAM_2286)
- nuoI (NADH dehydrogenase I chain I): 12 of 12 genomes (STM2321, y1637, ECA3021, plu3082, KPN_02671, CKO_00515, Spro_3301, Ent638_2825, ETAE_2378, b2281, PMI1755, EAM_2285)
- nuoJ (NADH dehydrogenase I chain J): 12 of 12 genomes (STM2320, y1638, ECA3020, plu3081, KPN_02670, CKO_00516, Spro_3300, Ent638_2824, ETAE_2377, b2280, PMI1754, EAM_2284)
- nuoK (NADH dehydrogenase I chain K): 12 of 12 genomes (STM2319, y1639, ECA3019, plu3080, KPN_02669, CKO_00517, Spro_3299, Ent638_2823, ETAE_2376, b2279, PMI1753, EAM_2283)
- nuoL (NADH dehydrogenase I chain L): 12 of 12 genomes (STM2318, y1640, ECA3018, plu3079, KPN_02668, CKO_00518, Spro_3298, Ent638_2822, ETAE_2375, b2278, PMI1752, EAM_2282)
- gapA (NAD-dependent glyceraldehyde-3-phosphate dehydrogenase (EC 1.2.1.12)): 12 of 12 genomes (STM1290, y2165, ECA2344, plu2558, KPN_01197, CKO_01800, Spro_2728, Ent638_1675, ETAE_1483, b1779, PMI1504, EAM_1931)
- fruB (Fructose-specific phosphocarrier protein HPr (EC 2.7.1.69) / PTS system, fructose-specific IIA component (EC 2.7.1.69)): 11 of 12 genomes (STM2206, y2887, ECA2729, plu1992, KPN_02600, CKO_00613, Spro_3230, Ent638_2763, ETAE_2303, b2169, EAM_2223)
- fruA (PTS system, fructose-specific IIB component (EC 2.7.1.69) / PTS system, fructose-specific IIC component (EC 2.7.1.69)): 11 of 12 genomes (STM2204, y2885, ECA2727, plu1993, KPN_02598, CKO_00615, Spro_3228, Ent638_2761, ETAE_2301, b2167, EAM_2221)
- fbaA (Fructose-bisphosphate aldolase class II (EC 4.1.2.13)): 11 of 12 genomes (STM3068, y3307, ECA3911, plu0957, KPN_03354, CKO_04295, Spro_3944, Ent638_3338, ETAE_2956, PMI0243, EAM_2811)
- crp (Catabolite gene activator (cAMP receptor protein), CRP family): 11 of 12 genomes (STM3466, y3956, ECA4064, plu0395, KPN_03743, CKO_04777, Spro_4580, Ent638_3784, ETAE_3299, b3357, EAM_3225)
- tpiA (Triosephosphate isomerase (EC 5.3.1.1)): 11 of 12 genomes (STM4081, y0052, ECA4272, plu4772, KPN_04005, CKO_03079, Spro_4805, Ent638_4052, ETAE_3449, b3919, PMI3205)
- nuoM (NADH dehydrogenase I chain M): 10 of 12 genomes (y1641, ECA3017, plu3078, KPN_02667, CKO_00519, Spro_3297, Ent638_2821, ETAE_2374, b2277, PMI1751)
- nuoN (NADH dehydrogenase I chain N): 10 of 12 genomes (y1642, ECA3016, plu3077, KPN_02666, CKO_00520, Spro_3296, Ent638_2820, ETAE_2373, b2276, PMI1750)
- ptsH (PTS family, Hpr protein, phosphohistidinoprotein-hexose phosphotransferase): 9 of 12 genomes (STM2431, y1488, KPN_02762, CKO_00377, Spro_3448, Ent638_2943, ETAE_1132, b2415, EAM_2391)
- yeaD (Aldose 1-epimerase family protein YeaD): 9 of 12 genomes (ECA2345, KPN_01196, CKO_01801, Spro_2729, Ent638_1674, ETAE_1482, b1780, PMI1505, EAM_1932)
- icdA (Isocitrate dehydrogenase [NADP] (EC 1.1.1.42)): 8 of 12 genomes (STM1238, y1802, ECA2439, plu2801, CKO_01835, Spro_2025, Ent638_1649, b1136)
- nirB (Nitrite reductase [NAD(P)H] large subunit (EC 1.7.1.4)): 8 of 12 genomes (STM3474, y3945, KPN_03752, CKO_04789, Spro_4595, Ent638_3793, b3365, PMI1479)
- nirD (Nitrite reductase [NAD(P)H] small subunit (EC 1.7.1.4)): 8 of 12 genomes (STM3475, y3944, KPN_03753, CKO_04790, Spro_4596, Ent638_3794, b3366, PMI1478)
- ptsI (Phosphoenolpyruvate-protein phosphotransferase of PTS system (EC 2.7.3.9)): 8 of 12 genomes (STM2432, y1487, KPN_02763, CKO_00376, Spro_3449, Ent638_2944, ETAE_1131, b2416)
- glk (Glucokinase (EC 2.7.1.2)): 7 of 12 genomes (STM2403, y1505, KPN_02738, CKO_00412, Spro_3407, Ent638_2921, b2388)
- manX (PTS system, mannose-specific IIA component (EC 2.7.1.69) / PTS system, mannose-specific IIB component (EC 2.7.1.69)): 7 of 12 genomes (STM1830, y2551, KPN_02333, CKO_01161, Ent638_2386, ETAE_1559, b1817)
- manY (PTS system, mannose-specific IIC component (EC 2.7.1.69)): 7 of 12 genomes (STM1831, y2552, KPN_02334, CKO_01160, Ent638_2387, ETAE_1558, b1818)
- manZ (PTS system, mannose-specific IID component (EC 2.7.1.69)): 7 of 12 genomes (STM1832, y2553, KPN_02335, CKO_01159, Ent638_2388, ETAE_1557, b1819)
- pdhR (Transcriptional repressor for pyruvate dehydrogenase, GntR family): 7 of 12 genomes (STM0151, ECA3790, KPN_00117, CKO_03260, Ent638_0659, b0113, EAM_0746)
- aceE (Pyruvate dehydrogenase E1 component (EC 1.2.4.1)): 7 of 12 genomes (STM0152, ECA3789, KPN_00118, CKO_03259, Ent638_0660, b0114, EAM_0747)
- aceF (Dihydrolipoamide acetyltransferase component of pyruvate dehydrogenase complex (EC 2.3.1.12)): 7 of 12 genomes (STM0153, ECA3788, KPN_00119, CKO_03258, Ent638_0661, b0115, EAM_0748)
- pckA (Phosphoenolpyruvate carboxykinase [ATP] (EC 4.1.1.49)): 6 of 12 genomes (STM3500, KPN_03773, CKO_04825, Spro_2098, b3403, PMI3015)
- mtlA (mannitol-specific PTS system, IIABC components): 6 of 12 genomes (STM3685, KPN_03942, CKO_05054, Spro_0072, Ent638_0136, b3599)
- crr (PTS system, glucose-specific IIA component (EC 2.7.1.69)): 6 of 12 genomes (STM2433, KPN_02764, CKO_00375, Ent638_2945, ETAE_1130, b2417)
- aroP (Aromatic amino acid transport protein AroP): 5 of 12 genomes (STM0150, KPN_00116, CKO_03262, Ent638_0658, b0112)
- ppc (Phosphoenolpyruvate carboxylase (EC 4.1.1.31)): 5 of 12 genomes (STM4119, KPN_04245, CKO_03038, Ent638_4030, b3956)
- aceB (Malate synthase (EC 2.3.3.9)): 5 of 12 genomes (STM4183, KPN_04395, CKO_03906, Ent638_0218, b4014)
- aceA (Isocitrate lyase (EC 4.1.3.1)): 5 of 12 genomes (STM4184, KPN_04396, CKO_03905, Ent638_0219, b4015)
- aceK (Isocitrate dehydrogenase phosphatase (EC 2.7.11.5)/kinase (EC 3.1.3.-)): 5 of 12 genomes (STM4185, KPN_04397, CKO_03904, Ent638_0220, b4016)
- gpmM (2,3-bisphosphoglycerate-independent phosphoglycerate mutase (EC 5.4.2.1)): 5 of 12 genomes (STM3704, KPN_03956, CKO_05070, Ent638_0123, b3612)
- dctA (Aerobic C4-dicarboxylate transporter for fumarate, L-malate, D-malate, succunate, aspartate): 5 of 12 genomes (y3836, ECA4362, Spro_0153, ETAE_3379, EAM_3380)
- gpmA (Phosphoglycerate mutase (EC 5.4.2.1)): 5 of 12 genomes (y3048, ECA1382, Spro_1288, PMI0590, EAM_1194)
- cysG (Siroheme synthase / Precorrin-2 oxidase (EC 1.3.1.76) / Sirohydrochlorin ferrochelatase (EC 4.99.1.4) / Uroporphyrinogen-III methyltransferase (EC 2.1.1.107)): 5 of 12 genomes (KPN_03754, Spro_4598, Ent638_3796, b3368, PMI1477)
- fbp (Fructose-1,6-bisphosphatase, type I (EC 3.1.3.11)): 4 of 12 genomes (STM4415, KPN_04626, Ent638_0418, b4232)
- yibP (murein hydrolase): 4 of 12 genomes (STM3705, CKO_05071, Ent638_0122, b3613)
- yibQ (protein of unknown function DUF610): 3 of 12 genomes (STM3706, Ent638_0121, b3614)
- mtlD (mannitol-1-phosphate 5-dehydrogenase): 3 of 12 genomes (KPN_03943, Spro_0073, Ent638_0135)
- mtlR (Mannitol operon repressor): 3 of 12 genomes (KPN_03944, Spro_0074, Ent638_0134)
- nirC (FNT family, nitrite transport protein): 3 of 12 genomes (Spro_4597, Ent638_3795, b3367)
- edd (Phosphogluconate dehydratase (EC 4.2.1.12)): 2 of 12 genomes (STM1885, b1851)
- eda (2-dehydro-3-deoxyphosphogluconate aldolase (EC 4.1.2.14)): 2 of 12 genomes (STM1884, b1850)
- lpdA (Dihydrolipoamide dehydrogenase of pyruvate dehydrogenase complex (EC 1.8.1.4) @ Dihydrolipoamide dehydrogenase (EC 1.8.1.4)): 1 of 12 genomes (Ent638_0662)

Regulog: FruR - Enterobacteriales
Biological process: Central carbohydrate metabolism
Effector: Fructose-1-phosphate; Fructose-1,6-diphosphate
Regulator family: LacI
